Bleeding disorder vascular-type
KEGG disease H02749
Category: Hematologic disease

Bleeding disorder vascular-type (BDVAS) is a novel autosomal dominant disorder associated with episodic impaired microcirculation. Patients present a severe atypical bleeding diathesis despite unaltered platelet function. It has been reported that mutations in APOLD1 cause this disease. APOLD1 encodes apolipoprotein L domain-containing 1, which was recently identified as an endothelial cell early response protein induced after ischemia and expected to regulate endothelial cell signaling and vascular function.

Genes:
APOLD1 (apolipoprotein L domain containing 1)

Classification:
Human diseases in ICD-11 classification > 03 Diseases of the blood or blood-forming organs > Coagulation defects, purpura or other haemorrhagic or related conditions > 3B6Y  Other specified coagulation defects, purpura or other haemorrhagic or related conditions

Cross-references:
ICD-11: 3B6Y
OMIM: 620715

References:
Stritt S et al. APOLD1 loss causes endothelial dysfunction involving cell junctions, cytoskeletal architecture, and Weibel-Palade bodies, while disrupting hemostasis. Haematologica 108:772-784 (2023) doi:10.3324/haematol.2022.280816
Freson K. Loss of APOLD1: a new vascular bleeding disorder? Haematologica 108:665-667 (2023) doi:10.3324/haematol.2022.281354
